Automatic matches of the figure's words to Homo sapiens gene names (unchecked): JAK2, STAT3, LEPR, SOCS3, FTO

Caption: Model of FTO regulation of leptin action and glucose homeostasis through the LepRb-STAT3 signaling pathway. A) The binding of leptin to its receptor triggers the activation of JAK2 and the phosphorylation of STAT3 on a tyrosine residue (Y705). This modification causes the STAT3 protein to relocate to the nucleus, where as a dimer, it regulates gene expression (upregulation of both SOCS3 and LepR and reduction of G6P). Our data further suggest that FTO could be a STAT3-upregulated gene in hepatocytes. B) FTO overexpression reduces Y705 STAT3 phosphorylation, reducing its nuclear translocation and leading to a downregulation of both SOCS3 and LepRb and an upregulation of G6P mRNA levels. Just to opposite, FTO overexpression induces S727 phosphorylation of STAT3, favorizing its mitochondrial localization, where it induces mitochondrial density and function. All these effects are associated in vivo with hyperleptinemia, hyperglycemia, hyperleptinemia and glucose intolerance. Altogether, these data indicate that FTO controls leptin action and glucose metabolism in liver.
Paper: FTO contributes to hepatic metabolism regulation through regulation of leptin action and STAT3 signalling in liver. Amélie Bravard, et al. Cell Commun Signal. 2014;12:4-4. PMC3896784, F8
Pathway figure: Model of FTO regulation of leptin action and glucose homeostasis through the LepRb-STAT3 signaling pathway
